RAB12
Organism: Homo sapiens

Complexes listed under this subunit:
- LRRK2 x2, RAB12 x2 [PDB; PDB:8vh5, PDB:8vh4]